Reaction: UDP (MNXM1102128) + 1-O-(trans-cinnamoyl)-beta-D-glucose (MNXM1616) = UDP-alpha-D-glucose (MNXM1364019) + (E)-cinnamate (MNXM1371727)
Mass and charge balanced.
Compounds:
- UDP (MNXM1102128; chebi:58223), C9H11N2O12P2, charge -3, SMILES O=C1C=CN([C@@H]2O[C@H](COP(=O)([O-])OP(=O)([O-])[O-])[C@@H](O)[C@H]2O)C(=O)N1
- 1-O-(trans-cinnamoyl)-beta-D-glucose (MNXM1616; chebi:16279), C15H18O7, charge 0, SMILES O=C(/C=C/C1=CC=CC=C1)O[C@@H]1O[C@H](CO)[C@@H](O)[C@H](O)[C@H]1O
- UDP-alpha-D-glucose (MNXM1364019; chebi:58885), C15H22N2O17P2, charge -2, SMILES O=C1C=CN([C@@H]2O[C@H](COP(=O)([O-])OP(=O)([O-])O[C@H]3O[C@H](CO)[C@@H](O)[C@H](O)[C@H]3O)[C@@H](O)[C@H]2O)C(=O)N1
- (E)-cinnamate (MNXM1371727; chebi:15669), C9H7O2, charge -1, SMILES O=C([O-])/C=C/C1=CC=CC=C1

The same reaction in each source database:
- KEGG: UDP-glucose + trans-Cinnamate <=> UDP + trans-Cinnamoyl beta-D-glucoside
- MetaCyc: UDP-alpha-D-glucose + trans-cinnamate => UDP + cinnamoyl-beta-D-glucoside
- Rhea: (E)-cinnamate + UDP-alpha-D-glucose = 1-O-(trans-cinnamoyl)-beta-D-glucose + UDP
- ModelSEED: UDP-glucose + H+ + (E)-Cinnamate = UDP + trans-Cinnamoyl beta-D-glucoside
- ModelSEED: H+ + (E)-Cinnamate + UDP-GLUCOSE = UDP + trans-Cinnamoyl beta-D-glucoside

Names: UDPglucose:trans-cinnamate beta-D-glucosyltransferase; R02256; UDP-glucose:trans-cinnamate beta-D-glucosyltransferase; UDPG:t-cinnamate glucosyltransferase; cinnamate beta-D-glucosyltransferase; uridine diphosphoglucose-cinnamate glucosyltransferase; CINNAMATE-GLUCOSYLTRANSFERASE-RXN.c
EC numbers: 2.4.1.177 (cinnamate beta-D-glucosyltransferase)
Source identifiers: KEGG R02256, MetaCyc CINNAMATE-GLUCOSYLTRANSFERASE-RXN, Rhea 13437, ModelSEED rxn01614, ModelSEED rxn19310
MetaNetX MNXR152036
